Narcosis leading to respiratory failure
Adverse outcome pathway 35, AOP-Wiki
OECD status: Under Development

Events in order:
1. Molecular initiating event: Accumulation, Biological membranes [cellular level]
2. Key event: Disruption, Membrane integrity [cellular level]

Overall assessment:
Consider the following criteria (may include references to KE Relationship pages): 1. concordance of dose-response relationships; 2. temporal concordance among the key events and adverse effect; 3. strength, consistency, and specificity of association of adverse effect and initiating event; 4. biological plausibility, coherence, and consistency of the experimental evidence; 5. alternative mechanisms that logically present themselves and the extent to which they may distract from the postulated AOP. It should be noted that alternative mechanisms of action, if supported, require a separate AOP; 6. uncertainties, inconsistencies and data gaps.